MNXR134952: 12-methyl-tridecanoyl-ACP:[acyl-carrier-protein] transferase

Reaction: fa1coa + ACP = 12-methyl-tridecanoyl-ACP + CoA
Not balanced or not checked.
Compounds:
- fa1coa (MNXM5743; seedM:cpd11435)
- ACP (MNXM740696; seedM:cpd11493)
- 12-methyl-tridecanoyl-ACP (MNXM6637; seedM:cpd11565)
- CoA (MNXM727276; chebi:57287), C21H32N7O16P3S, charge -4, SMILES CC(C)(COP(=O)([O-])OP(=O)([O-])OC[C@H]1O[C@@H](N2C=NC3=C2N=CN=C3N)[C@H](O)[C@@H]1OP(=O)([O-])[O-])[C@@H](O)C(=O)NCCC(=O)NCCS
EC numbers: 2.3.1.0

The same reaction in each source database:
- ModelSEED rxn05455 (12-methyl-tridecanoyl-ACP:[acyl-carrier-protein] transferase): CoA + 2 H+ + 12-methyl-tridecanoyl-ACP = fa1coa + ACP
